MNXR191740: RXN-8881.c

Reaction: UDP (MNXM1102128) + H(+) (MNXM1) + beta-chaconine (MNXM728085) = UDP-beta-L-rhamnose (MNXM1104675) + solanidine 3-O-beta-D-glucopyranoside (MNXM1107942)
Mass and charge balanced.

The same reaction in each source database:
- MetaCyc RXN-8881: UDP-beta-L-rhamnose + gamma-chaconine => H+ + beta-chaconine + UDP
- ModelSEED rxn25207 (RXN-8881.c): UDP-L-rhamnose + beta-D-Glucopyranoside, (3beta)-solanid-5-en-3-yl = UDP + beta(1)-Chaconine
